A KEGG ortholog group

## Functional classification
  KEGG Orthology (KO) > Brite Hierarchies > Protein families: genetic information processing > Ribosome biogenesis
  KEGG Orthology (KO) > Brite Hierarchies > RNA family > Non-coding RNAs
  Ribosome biogenesis > Related small nucleolar RNAs > Box C/D snoRNAs > SnoRNAs act as guides for 2'-O-ribose methylation
  Non-coding RNAs > Small non-coding RNA > Small nucleolar RNA

This ortholog is small nucleolar RNA SNR63.
KEGG ortholog K26475
Symbol: SNR63

## Genes in model organisms
  Saccharomyces cerevisiae (budding yeast): SNR63

## References
  Liang XH et al. rRNA modifications in an intersubunit bridge of the ribosome strongly affect both ribosome biogenesis and activity. Mol Cell 28:965-77 (2007) doi:10.1016/j.molcel.2007.10.012
